Organism: Cereibacter sphaeroides (strain ATCC 17023 / DSM 158 / JCM 6121 / CCUG 31486 / LMG 2827 / NBRC 12203 / NCIMB 8253 / ATH 2.4.1.) (Rhodobacter sphaeroides)

Member: Bifunctional protein GlmU, gene glmU (RHOS4_10960), UniProt Q3J3H0, EC 2.7.7.23, 2.3.1.157
  alpha-D-glucosamine 1-phosphate + acetyl-CoA = N-acetyl-alpha-D-glucosamine 1-phosphate + CoA + H(+) [RHEA:13725]
  N-acetyl-alpha-D-glucosamine 1-phosphate + UTP + H(+) = UDP-N-acetyl-alpha-D-glucosamine + diphosphate [RHEA:13509]
  Cofactors: Mg(2+)
  Location: Cytoplasm
  Evidence for the pathway: by sequence model

Pathway: LPS lipid A biosynthesis (bacterial outer membrane biogenesis) in Cereibacter sphaeroides (strain ATCC 17023 / DSM 158 / JCM 6121 / CCUG 31486 / LMG 2827 / NBRC 12203 / NCIMB 8253 / ATH 2.4.1.) (Rhodobacter sphaeroides).
